MNXR107995: 1,4,5,6-tetrahydro-6-oxonicotinate:ferredoxin oxidoreductase

Reaction: a reduced ferredoxin [iron-sulfur] cluster (MNXM169) + 6-hydroxynicotinate (MNXM773) = an oxidized ferredoxin [iron-sulfur] cluster (MNXM178) + 1,4,5,6-tetrahydro-6-oxonicotinate (MNXM2168)
Not balanced or not checked.
Compounds:
- a reduced ferredoxin [iron-sulfur] cluster (MNXM169; metacycM:Reduced-ferredoxins), Fe2S2*8, charge 1, SMILES [*][*][Fe+2]1([*][*])[S-2][Fe+3]([*][*])([*][*])[S-2]1
- 6-hydroxynicotinate (MNXM773; chebi:57664), C6H4NO3, charge -1, SMILES O=C([O-])C1=CC=C(O)N=C1
- an oxidized ferredoxin [iron-sulfur] cluster (MNXM178; metacycM:Oxidized-ferredoxins), Fe2S2*8, charge 2, SMILES [*][*][Fe+3]1([*][*])[S-2][Fe+3]([*][*])([*][*])[S-2]1
- 1,4,5,6-tetrahydro-6-oxonicotinate (MNXM2168; chebi:57777), C6H6NO3, charge -1, SMILES O=C1CCC(C(=O)[O-])=CN1
EC numbers: 1.3.7.1 (6-hydroxynicotinate reductase)

The same reaction in each source database:
- KEGG R03164 (1,4,5,6-tetrahydro-6-oxonicotinate:ferredoxin oxidoreductase): 6-Hydroxynicotinate + Reduced ferredoxin <=> 6-Oxo-1,4,5,6-tetrahydronicotinate + Oxidized ferredoxin
- ModelSEED rxn06329 (1,4,5,6-Tetrahydro-6-oxonicotinate:ferredoxin oxidoreductase; R03164): 2 H+ + 6-Hydroxynicotinate + Reducedferredoxin = 1,4,5,6-Tetrahydro-6-oxonicotinate + Oxidizedferredoxin
